MNXR164264: nicotinate-nucleotide--dimethylbenzimidazole phosphoribosyltransferase

Reaction: 5-hydroxybenzimidazole (MNXM1105097) + nicotinate beta-D-ribonucleotide (MNXM1108016) = H(+) (MNXM1) + nicotinate (MNXM274) + 5-hydroxybenzimidazole ribotide phosphate (MNXM818816)
Mass and charge balanced.
Compounds:
- 5-hydroxybenzimidazole (MNXM1105097; chebi:137404), C7H6N2O, charge 0, SMILES OC1=CC=C2NC=NC2=C1
- nicotinate beta-D-ribonucleotide (MNXM1108016; chebi:57502), C11H12NO9P, charge -2, SMILES O=C([O-])C1=CC=C[N+]([C@@H]2O[C@H](COP(=O)([O-])[O-])[C@@H](O)[C@H]2O)=C1
- H(+) (MNXM1; mnx:PROTON), H, charge 1, SMILES [H+]
- nicotinate (MNXM274; chebi:32544), C6H4NO2, charge -1, SMILES O=C([O-])C1=CN=CC=C1
- 5-hydroxybenzimidazole ribotide phosphate (MNXM818816; metacycM:CPD-20830), C12H13N2O8P, charge -2, SMILES O=P([O-])([O-])OC[C@H]1O[C@H](N2C=NC3=C2C=CC(O)=C3)[C@H](O)[C@@H]1O
EC numbers: 2.4.2.21 (nicotinate-nucleotide--dimethylbenzimidazole phosphoribosyltransferase)

The same reaction in each source database:
- MetaCyc RXN-19299: beta-nicotinate D-ribonucleotide + 5-hydroxybenzimidazole => 5-hydroxybenzimidazole ribotide phosphate + nicotinate + H+
- ModelSEED rxn43942: Nicotinate ribonucleotide + 1H-benzimidazol-5-ol = H+ + Niacin + 5-hydroxybenzimidazole ribotide phosphate
